Reaction class: C1a-C2b:*-C1c:C5a-C2c; C5a-C2c:*-*:C1a+C6a+O5a-C2b+C6a+O1a
KEGG reaction class RC03057 (atom-type changes at the reaction centre, the different atoms and the matched atoms)

Substrate-product pairs
- Pyruvate / 2,4-Dihydroxyhept-2-enedioate

Reactions
- Succinate semialdehyde + Pyruvate <=> 2,4-Dihydroxyhept-2-enedioate (R01647)

Pathways
- Microbial metabolism in diverse environments (rn01120)

Orthologs
- 4-hydroxy-2-oxoheptanedioate aldolase [EC:4.1.2.52] (K02510)
